L-leucine biosynthesis in Laribacter hongkongensis (strain HLHK9)

Class: Amino-acid biosynthesis

Sub-pathway: L-leucine from 3-methyl-2-oxobutanoate
Step 2 of 4: 3-isopropylmalate dehydratase large subunit, gene leuC (LHK_00701), UniProt C1DD59, EC 4.2.1.33
  (2R,3S)-3-isopropylmalate = (2S)-2-isopropylmalate [RHEA:32287]
  Cofactors: [4Fe-4S] cluster
  Evidence for the pathway: by sequence model
Step 2 of 4: 3-isopropylmalate dehydratase small subunit, gene leuD (LHK_00704), UniProt C1DD62, EC 4.2.1.33
  (2R,3S)-3-isopropylmalate = (2S)-2-isopropylmalate [RHEA:32287]
  Evidence for the pathway: by sequence model
